Pathway figure: IL‐17 in inflammatory skin diseases psoriasis and hidradenitis suppurativa
Paper: IL‐17 in inflammatory skin diseases psoriasis and hidradenitis suppurativa. J. M. Fletcher, et al. Clin Exp Immunol. 2020 Aug;201(2):121-134. PMC7366742, F1
Candidate Homo sapiens genes, from OCR of the figure and alias matching: IL12A, IL12B, ANXA6, UBASH3B, IL9, RPSA, MAPK1, PSMD7, TP63, ARHGEF2, RABEPK, LANCL1, EBNA1BP2, BRMS1L, ARMH1, H3P28, IL37, IL23A, CDKN2A, CDKN2D, F9, REG1A, H3P13, IL17C, IL17A, CCL27, IL17RC, IL17F, IL17RA, IL17RE

Caption: Cellular sources and targeting of interleukin (IL)‐17. IL‐17A and IL‐17F are the signature cytokines of the T helper type 17 (Th17) cell subset. They may also be produced by CD8 T cells and innate‐like lymphoid cells, including innate lymphoid cells (ILC), invariant natural killer T (iNKT) cells and γδ T cells. IL‐17 expression by myeloid cells including neutrophils and mast cells is suggested but not universally accepted. Dimers of IL‐17A, IL‐17F or IL‐17A/F bind to their IL‐17 receptor (IL‐17RA/RC), which is expressed on epithelial cells. IL‐17C is produced by epithelial cells and binds to IL‐17RA/RE. IL‐17R signalling results in the expression of anti‐microbial peptides, inflammatory cytokines and chemokines that promote inflammation via the recruitment of neutrophils and other immune cells. The inflammatory effects of IL‐17 signalling have been targeted directly via monoclonal antibody blockade of IL‐17A (secukinumab, ixekizumab), IL‐17A/F (bimekizumab) or the IL‐17 receptor IL‐17RA (brodalumab). Alternatively, the pathway can be targeted upstream of Th17 cells by blocking IL‐23 alone via its specific p19 subunit (guselkumab, tildrakizumab, risankizumab), or both IL‐23 and IL‐12 via the common p40 subunit (ustekinumab).
